Reaction class: C1b-C2x:*-*:C2b+C4a-C2x+C1y; C1b-C2y:*-C1y:C2b+C5a-C2x+C5a; C4a-C1y:*-C1y:C1b+O4a-C2x+O2x; O4a-O2x:*-C1y:C4a-C1y
KEGG reaction class RC03426 (atom-type changes at the reaction centre, the different atoms and the matched atoms)

## Substrate-product pairs
  3,4-Didehydroadipyl-CoA semialdehyde / 2,3-Epoxy-2,3-dihydrobenzoyl-CoA

## Reactions
  2,3-Epoxy-2,3-dihydrobenzoyl-CoA + 2 H2O <=> 3,4-Didehydroadipyl-CoA semialdehyde + Formate (R09556)

## Pathways
  Benzoate degradation (rn00362)

## Orthologs
  benzoyl-CoA-dihydrodiol lyase [EC:4.1.2.44] (K15513)
